RHEA:50588: 13,14-dihydro-15-oxo-PGF2alpha + NADP(+) = 15-oxoprostaglandin F2alpha + NADPH + H(+)

Participants:
- 13,14-dihydro-15-oxo-PGF2alpha [13,14-dihydro-15-keto-PGF2α(1−)]: CHEBI:133374; formula C20H33O5, charge -1; SMILES CCCCCC(=O)CC[C@@H]1[C@@H](C/C=C\CCCC(=O)[O-])[C@@H](O)C[C@H]1O
- NADP(+) [NADP(3−)]: CHEBI:58349; formula C21H25N7O17P3, charge -3; SMILES NC(=O)c1ccc[n+]([C@@H]2O[C@H](COP(=O)([O-])OP(=O)([O-])OC[C@H]3O[C@@H](n4cnc5c(N)ncnc54)[C@H](OP(=O)([O-])[O-])[C@@H]3O)[C@@H](O)[C@H]2O)c1
- 15-oxoprostaglandin F2alpha [15-oxoprostaglandin F2α(1−)]: CHEBI:133409; formula C20H31O5, charge -1; SMILES CCCCCC(=O)/C=C/[C@@H]1[C@@H](C/C=C\CCCC(=O)[O-])[C@@H](O)C[C@H]1O
- NADPH [NADPH(4−)]: CHEBI:57783; formula C21H26N7O17P3, charge -4; SMILES NC(=O)C1=CN([C@@H]2O[C@H](COP(=O)([O-])OP(=O)([O-])OC[C@H]3O[C@@H](n4cnc5c(N)ncnc54)[C@H](OP(=O)([O-])[O-])[C@@H]3O)[C@@H](O)[C@H]2O)C=CC1
- H(+) [hydron]: CHEBI:15378; formula H, charge 1; SMILES [H+]
Reaction SMILES (left to right): CCCCCC(=O)CC[C@@H]1[C@@H](C/C=C\CCCC(=O)[O-])[C@@H](O)C[C@H]1O.NC(=O)C1=CC=C[N+]([C@@H]2O[C@H](COP(=O)([O-])OP(=O)([O-])OC[C@H]3O[C@@H](N4C=NC5=C4N=CN=C5N)[C@H](OP(=O)([O-])[O-])[C@@H]3O)[C@@H](O)[C@H]2O)=C1>>CCCCCC(=O)/C=C/[C@@H]1[C@@H](C/C=C\CCCC(=O)[O-])[C@@H](O)C[C@H]1O.NC(=O)C1=CN([C@@H]2O[C@H](COP(=O)([O-])OP(=O)([O-])OC[C@H]3O[C@@H](N4C=NC5=C4N=CN=C5N)[C@H](OP(=O)([O-])[O-])[C@@H]3O)[C@@H](O)[C@H]2O)C=CC1.[H+]
Status: approved, chemically balanced.
Cross-references: Reactome R-HSA-2161692.3

Enzymes curated in Swiss-Prot (15 proteins, 8 organisms):
- Homo sapiens (Human): PTGR1, Prostaglandin reductase 1 (Q14914; physiological direction right-to-left; experimental; PMID:25619643); PTGR3, Prostaglandin reductase 3 (Q8N4Q0; by similarity); PTGR2, Prostaglandin reductase 2 (Q8N8N7; physiological direction right-to-left; by similarity)
- Mus musculus (Mouse): Ptgr3, Prostaglandin reductase-3 (Q8BGC4; experimental; PMID:23821743); Ptgr2, Prostaglandin reductase 2 (Q8VDQ1; physiological direction right-to-left; experimental; PMID:17449869); Ptgr1, Prostaglandin reductase 1 (Q91YR9; physiological direction right-to-left; by similarity)
- Sus scrofa (Pig): PTGR1, Prostaglandin reductase 1 (Q29073; physiological direction right-to-left; experimental; PMID:9461497)
- Bos taurus (Bovine): PTGR3, Prostaglandin reductase-3 (Q24K16; by similarity); PTGR2, Prostaglandin reductase 2 (Q32L99; physiological direction right-to-left; by similarity); PTGR1, Prostaglandin reductase 1 (Q3SZJ4; physiological direction right-to-left; by similarity)
- Cavia porcellus (Guinea pig): Ptgr1, Prostaglandin reductase 1 (Q9EQZ5; physiological direction right-to-left; by similarity)
- Oryctolagus cuniculus (Rabbit): PTGR1, Prostaglandin reductase 1 (Q28719; physiological direction right-to-left; by similarity)
- Pongo abelii (Sumatran orangutan) (Pongo pygmaeus abelii): PTGR2, Prostaglandin reductase 2 (Q5R806; physiological direction right-to-left; by similarity)
- Rattus norvegicus (Rat): Ptgr1, Prostaglandin reductase 1 (P97584; physiological direction right-to-left; by similarity); Ptgr2, Prostaglandin reductase 2 (Q5BK81; physiological direction right-to-left; by similarity)

Literature: PMID:17449869, PMID:25619643, PMID:23821743
